Pathway figure: Proposed biosynthetic pathway for saponarin
and lutonarin
Paper: Effect of Abiotic
Signals on the Accumulation of Saponarin
in Barley Leaves in Hydroponics Under Artificial Lights. Deuk-Yeong Lee, et al. ACS Omega. 2024 Mar 05;9(9). PMC10918822, F1
Automatic matches of the figure's words to Homo sapiens gene names (unchecked): PAM, LRIT1, SHCBP1, LYST, OGT, EOGT, POMGNT1, POMGNT2, UGT8

Caption: Proposed biosynthetic pathway for saponarin and lutonarin. PAL: phenylalanine ammonia-lyase; C4H: cinnamic acid 4-hydroxylase, 4CL: 4-coumaric acid coenzyme a ligase; CHS: chalcone synthase; CHI: chalcone isomerase; FNS: flavone synthase, CGT: C-glucosyltransferase, OGT: O-glycosyl transferase, F3′M: flavonoid 3′-monooxygenase
